iECB_1328: Transport, Inner Membrane (part 2 of 2)
Organism: Escherichia coli B str. REL606
328 reactions and 243 genes.

- H+ [periplasm] + Indole [periplasm] <=> H+ [cytosol] + Indole [cytosol]. Indole transport via proton symport, reversible (periplasm), encoded by mtr. Rhea 29228, 29227; MetaNetX MNXR100835.
- Myo-Inositol [periplasm] + Sodium [periplasm] => Myo-Inositol [cytosol] + Sodium [cytosol]. Na+/myo-inositol symporter (periplasm), encoded by yidK. MetaNetX MNXR100840.
- H+ [periplasm] + Inosine [periplasm] => H+ [cytosol] + Inosine [cytosol]. Inosine transport in via proton symport (periplasm), encoded by nupG. Rhea 29965, 29964; MetaNetX MNXR100850.
- H+ [periplasm] + Lipoate [periplasm] => H+ [cytosol] + Lipoate [cytosol]. Lipoate transport via proton symport (periplasm), no gene assigned. MetaNetX MNXR101091.
- H+ [periplasm] + L-Lactate [periplasm] <=> H+ [cytosol] + L-Lactate [cytosol]. L-lactate reversible transport via proton symport (periplasm), encoded by yghK. Rhea 29418, 29415; MetaNetX MNXR101277.
- L-alanine-D-glutamate [periplasm] + H+ [periplasm] => L-alanine-D-glutamate [cytosol] + H+ [cytosol]. L-alanyl-D-glutamate transport in via proton symport (periplasm), encoded by ydgR or yhiP or yjdL or ybgH. Rhea 35123, 35126; MetaNetX MNXR101004.
- ATP [cytosol] + H2O [cytosol] + Isethionic acid [periplasm] => ADP [cytosol] + H+ [cytosol] + Isethionic acid [cytosol] + Phosphate [cytosol]. Isethionate transport via ABC system (periplasm), encoded by (tauA and tauB and tauC) or (ssuA and ssuB and ssuC). MetaNetX MNXR100880.
- H+ [periplasm] + L-Lyxose [periplasm] => H+ [cytosol] + L-Lyxose [cytosol]. L-Lyxose transport via proton symport (periplasm), encoded by rhaT. MetaNetX MNXR101271.
- L-alanine-L-glutamate [periplasm] + H+ [periplasm] => L-alanine-L-glutamate [cytosol] + H+ [cytosol]. L-alanyl-L-glutamate transport in via proton symport (periplasm), encoded by ydgR or yhiP or yjdL or ybgH. Rhea 35131, 35132; MetaNetX MNXR101006.
- 2 H+ [periplasm] + D-Malate [periplasm] => 2 H+ [cytosol] + D-Malate [cytosol]. D-Malate transport via proton symport (2 H) (periplasm), encoded by dctA. Rhea 28715, 28716; MetaNetX MNXR101340.
- ATP [cytosol] + H2O [cytosol] + Maltohexaose [periplasm] => ADP [cytosol] + H+ [cytosol] + Maltohexaose [cytosol] + Phosphate [cytosol]. Maltohexaose transport via ABC system (periplasm), encoded by malE and malF and malG and malK. MetaNetX MNXR101353.
- ATP [cytosol] + H2O [cytosol] + Maltopentaose [periplasm] => ADP [cytosol] + H+ [cytosol] + Maltopentaose [cytosol] + Phosphate [cytosol]. Maltopentaose transport via ABC system (periplasm), encoded by malE and malF and malG and malK. MetaNetX MNXR101355.
- ATP [cytosol] + H2O [cytosol] + Maltotriose [periplasm] => ADP [cytosol] + H+ [cytosol] + Maltotriose [cytosol] + Phosphate [cytosol]. Maltotriose transport via ABC system (periplasm) (EC 3.6.3), encoded by malE and malF and malG and malK. MetaNetX MNXR101358.
- ATP [cytosol] + H2O [cytosol] + Maltotetraose [periplasm] => ADP [cytosol] + H+ [cytosol] + Maltotetraose [cytosol] + Phosphate [cytosol]. Maltotetraose transport via ABC system (periplasm) (EC 3.6.3), encoded by malE and malF and malG and malK. MetaNetX MNXR101360.
- ATP [cytosol] + H2O [cytosol] + Maltose [periplasm] => ADP [cytosol] + H+ [cytosol] + Maltose [cytosol] + Phosphate [cytosol]. Maltose transport via ABC system (periplasm) (EC 3.6.3.19), encoded by malE and malF and malG and malK. Rhea 22134, 22135; MetaNetX MNXR101362.
- ATP [cytosol] + H2O [cytosol] + L-Leucine [periplasm] => ADP [cytosol] + H+ [cytosol] + L-Leucine [cytosol] + Phosphate [cytosol]. L-leucine transport via ABC system (periplasm), encoded by (livF and livG and livH and livJ and livM) or (livF and livG and livH and livK and livM). Rhea 29810, 29808; MetaNetX MNXR101054.
- H+ [periplasm] + L-Leucine [periplasm] <=> H+ [cytosol] + L-Leucine [cytosol]. L-leucine reversible transport via proton symport (periplasm), encoded by brnQ. MetaNetX MNXR101055.
- Maltose [periplasm] + Phosphoenolpyruvate [cytosol] => Maltose 6'-phosphate [cytosol] + Pyruvate [cytosol]. Maltose transport via PEP:Pyr PTS (periplasm), encoded by crr and malX and ptsH and ptsI. MetaNetX MNXR101363.
- D-Mannose 6-phosphate [periplasm] + 2 Phosphate [cytosol] => D-Mannose 6-phosphate [cytosol] + 2 Phosphate [periplasm]. Mannose-6-phosphate transport via phosphate antiport (periplasm), encoded by uhpT. MetaNetX MNXR101384.
- 2(alpha-D-Mannosyl)-D-glycerate [periplasm] + Phosphoenolpyruvate [cytosol] => 2(alpha-D-Mannosyl-6-phosphate)-D-glycerate [cytosol] + Pyruvate [cytosol]. 2-O-alpha-mannosyl-D-glycerate transport via PEP:Pyr PTS (periplasm), encoded by hrsA and ptsH and ptsI. MetaNetX MNXR101394.
- D-Mannose [periplasm] + Phosphoenolpyruvate [cytosol] => D-Mannose 6-phosphate [cytosol] + Pyruvate [cytosol]. D-mannose transport via PEP:Pyr PTS (periplasm), encoded by manX and manY and manZ and ptsH and ptsI. MetaNetX MNXR101401.
- Methanol [periplasm] <=> Methanol [cytosol]. Methanol reversible transport via diffusion (periplasm), spontaneous (no gene). Rhea 34873, 34872; MetaNetX MNXR101464.
- ATP [cytosol] + H2O [cytosol] + D-Methionine [periplasm] => ADP [cytosol] + H+ [cytosol] + D-Methionine [cytosol] + Phosphate [cytosol]. D-methionine transport via ABC system (periplasm), encoded by metI and metN and metQ. Rhea 29770, 29767; MetaNetX MNXR101472.
- ATP [cytosol] + H2O [cytosol] + L-Methionine Sulfoxide [periplasm] => ADP [cytosol] + H+ [cytosol] + L-Methionine Sulfoxide [cytosol] + Phosphate [cytosol]. L-methionine S-oxide transport via ABC system (periplasm), no gene assigned. MetaNetX MNXR101482.
- ATP [cytosol] + H2O [cytosol] + L-methionine-R-sulfoxide [periplasm] => ADP [cytosol] + H+ [cytosol] + L-methionine-R-sulfoxide [cytosol] + Phosphate [cytosol]. L-methionine R-oxide transport via ABC system (periplasm), no gene assigned. MetaNetX MNXR138592.
- D-Mannitol [periplasm] + Phosphoenolpyruvate [cytosol] => D-Mannitol 1-phosphate [cytosol] + Pyruvate [cytosol]. Mannitol transport via PEP:Pyr PTS (periplasm), encoded by mtlA and ptsH and ptsI. MetaNetX MNXR101677.
- ATP [cytosol] + H2O [cytosol] + L-Methionine [periplasm] => ADP [cytosol] + H+ [cytosol] + L-Methionine [cytosol] + Phosphate [cytosol]. L-methionine transport via ABC system (periplasm), encoded by metI and metN and metQ. Rhea 29780, 29779; MetaNetX MNXR101489.
- H+ [periplasm] + Manganese [periplasm] => H+ [cytosol] + Manganese [cytosol]. Manganese (Mn+2) transport in via proton symport (periplasm), encoded by mntH. Rhea 29007, 29010; MetaNetX MNXR101681.
- ATP [cytosol] + H2O [cytosol] + Methanesulfonate [periplasm] => ADP [cytosol] + H+ [cytosol] + Methanesulfonate [cytosol] + Phosphate [cytosol]. Methanesulfonate transport via ABC system (periplasm), encoded by ssuA and ssuB and ssuC. MetaNetX MNXR101741.
- Nicotinate [periplasm] => Nicotinate [cytosol]. Nicotinic acid uptake (periplasm), no gene assigned. MetaNetX MNXR101808.
- NMN [periplasm] => NMN [cytosol]. NMN permease (periplasm), encoded by pnuC. Rhea 28485, 28483; MetaNetX MNXR101972.
- H2O [cytosol] + NMN [periplasm] => H+ [cytosol] + Nicotinamide [cytosol] + Alpha-D-Ribose 5-phosphate [cytosol]. NMN transport via NMN glycohydrolase (periplasm) (EC 3.2.2.14), no gene assigned. MetaNetX MNXR101974.
- 2 H+ [periplasm] + Orotate [periplasm] => 2 H+ [cytosol] + Orotate [cytosol]. Orotate transport via proton symport (2 H) (periplasm), encoded by dctA. Rhea 29349, 29348; MetaNetX MNXR102229.
- ATP [cytosol] + H2O [cytosol] + Phosphatidylethanolamine (didodecanoyl, n-C12:0) [cytosol] => ADP [cytosol] + H+ [cytosol] + Phosphatidylethanolamine (didodecanoyl, n-C12:0) [periplasm] + Phosphate [cytosol]. Phosphatidylethanolamine transport via ABC system (n-C12:0, periplasm), encoded by msbA. MetaNetX MNXR102441.
- ATP [cytosol] + H2O [cytosol] + Phosphatidylethanolamine (ditetradecanoyl, n-C14:0) [cytosol] => ADP [cytosol] + H+ [cytosol] + Phosphatidylethanolamine (ditetradecanoyl, n-C14:0) [periplasm] + Phosphate [cytosol]. Phosphatidylethanolamine transport via ABC system (n-C14:0, periplasm), encoded by msbA. MetaNetX MNXR102442.
- ATP [cytosol] + H2O [cytosol] + Phosphatidylethanolamine (ditetradec-7-enoyl, n-C14:1) [cytosol] => ADP [cytosol] + H+ [cytosol] + Phosphatidylethanolamine (ditetradec-7-enoyl, n-C14:1) [periplasm] + Phosphate [cytosol]. Phosphatidylethanolamine transport via ABC system (n-C14:1, periplasm), encoded by msbA. MetaNetX MNXR102443.
- ATP [cytosol] + H2O [cytosol] + 1,2-didodecanoyl-sn-glycerol 3-phosphate [cytosol] => ADP [cytosol] + H+ [cytosol] + 1,2-didodecanoyl-sn-glycerol 3-phosphate [periplasm] + Phosphate [cytosol]. Phosphatidate transport via ABC system (n-C12:0, periplasm), encoded by msbA. MetaNetX MNXR102304.
- ATP [cytosol] + H2O [cytosol] + Phosphatidylethanolamine (dihexadecanoyl, n-C16:0) [cytosol] => ADP [cytosol] + H+ [cytosol] + Phosphatidylethanolamine (dihexadecanoyl, n-C16:0) [periplasm] + Phosphate [cytosol]. Phosphatidylethanolamine transport via ABC system (n-C16:0, periplasm), encoded by msbA. MetaNetX MNXR102444.
- ATP [cytosol] + H2O [cytosol] + 1,2-ditetradecanoyl-sn-glycerol 3-phosphate [cytosol] => ADP [cytosol] + H+ [cytosol] + 1,2-ditetradecanoyl-sn-glycerol 3-phosphate [periplasm] + Phosphate [cytosol]. Phosphatidate transport via ABC system (n-C14:0, periplasm), encoded by msbA. MetaNetX MNXR102305.
- ATP [cytosol] + H2O [cytosol] + 1,2-ditetradec-7-enoyl-sn-glycerol 3-phosphate [cytosol] => ADP [cytosol] + H+ [cytosol] + 1,2-ditetradec-7-enoyl-sn-glycerol 3-phosphate [periplasm] + Phosphate [cytosol]. Phosphatidate transport via ABC system (n-C14:1, periplasm), encoded by msbA. MetaNetX MNXR102306.
- ATP [cytosol] + H2O [cytosol] + 1,2-dihexadecanoyl-sn-glycerol 3-phosphate [cytosol] => ADP [cytosol] + H+ [cytosol] + 1,2-dihexadecanoyl-sn-glycerol 3-phosphate [periplasm] + Phosphate [cytosol]. Phosphatidate transport via ABC system (n-C16:0, periplasm), encoded by msbA. MetaNetX MNXR102307.
- ATP [cytosol] + H2O [cytosol] + Phosphatidylethanolamine (dihexadec-9enoyl, n-C16:1) [cytosol] => ADP [cytosol] + H+ [cytosol] + Phosphatidylethanolamine (dihexadec-9enoyl, n-C16:1) [periplasm] + Phosphate [cytosol]. Phosphatidylethanolamine transport via ABC system (n-C16:1, periplasm), encoded by msbA. MetaNetX MNXR102445.
- ATP [cytosol] + H2O [cytosol] + Phosphatidylethanolamine (dioctadecanoyl, n-C18:0) [cytosol] => ADP [cytosol] + H+ [cytosol] + Phosphatidylethanolamine (dioctadecanoyl, n-C18:0) [periplasm] + Phosphate [cytosol]. Phosphatidylethanolamine transport via ABC system (n-C18:0, periplasm), encoded by msbA. MetaNetX MNXR102450.
- ATP [cytosol] + H2O [cytosol] + Phosphatidylethanolamine (dioctadec-11-enoyl, n-C18:1) [cytosol] => ADP [cytosol] + H+ [cytosol] + Phosphatidylethanolamine (dioctadec-11-enoyl, n-C18:1) [periplasm] + Phosphate [cytosol]. Phosphatidylethanolamine transport via ABC system (n-C18:1, periplasm), encoded by msbA. MetaNetX MNXR102459.
- ATP [cytosol] + H2O [cytosol] + 1,2-dihexadec-9-enoyl-sn-glycerol 3-phosphate [cytosol] => ADP [cytosol] + H+ [cytosol] + 1,2-dihexadec-9-enoyl-sn-glycerol 3-phosphate [periplasm] + Phosphate [cytosol]. Phosphatidate transport via ABC system (n-C16:1, periplasm), encoded by msbA. MetaNetX MNXR102308.
- ATP [cytosol] + H2O [cytosol] + 1,2-dioctadecanoyl-sn-glycerol 3-phosphate [cytosol] => ADP [cytosol] + H+ [cytosol] + 1,2-dioctadecanoyl-sn-glycerol 3-phosphate [periplasm] + Phosphate [cytosol]. Phosphatidate transport via ABC system (n-C18:0, periplasm), encoded by msbA. MetaNetX MNXR102309.
- ATP [cytosol] + H2O [cytosol] + 1,2-dioctadec-11-enoyl-sn-glycerol 3-phosphate [cytosol] => ADP [cytosol] + H+ [cytosol] + 1,2-dioctadec-11-enoyl-sn-glycerol 3-phosphate [periplasm] + Phosphate [cytosol]. Phosphatidate transport via ABC system (n-C18:1, periplasm), encoded by msbA. MetaNetX MNXR102310.
- H+ [periplasm] + Phenylacetaldehyde [periplasm] <=> H+ [cytosol] + Phenylacetaldehyde [cytosol]. Phenylacetaldehyde reversible transport via proton symport (periplasm), no gene assigned. MetaNetX MNXR102313.
- ATP [cytosol] + H2O [cytosol] + Phosphatidylglycerol (didodecanoyl, n-C12:0) [cytosol] => ADP [cytosol] + H+ [cytosol] + Phosphatidylglycerol (didodecanoyl, n-C12:0) [periplasm] + Phosphate [cytosol]. Phosphatidylglycerol transport via ABC system (n-C12:0, periplasm), encoded by msbA. MetaNetX MNXR102516.
- ATP [cytosol] + H2O [cytosol] + Phosphatidylglycerol (ditetradecanoyl, n-C14:0) [cytosol] => ADP [cytosol] + H+ [cytosol] + Phosphatidylglycerol (ditetradecanoyl, n-C14:0) [periplasm] + Phosphate [cytosol]. Phosphatidylglycerol transport via ABC system (n-C14:0, periplasm), encoded by msbA. MetaNetX MNXR102517.
- ATP [cytosol] + H2O [cytosol] + Phosphatidylglycerol (ditetradec-7-enoyl, n-C14:1) [cytosol] => ADP [cytosol] + H+ [cytosol] + Phosphatidylglycerol (ditetradec-7-enoyl, n-C14:1) [periplasm] + Phosphate [cytosol]. Phosphatidylglycerol transport via ABC system (n-C14:1, periplasm), encoded by msbA. MetaNetX MNXR102518.
- ATP [cytosol] + H2O [cytosol] + Phosphatidylglycerol (dihexadecanoyl, n-C16:0) [cytosol] => ADP [cytosol] + H+ [cytosol] + Phosphatidylglycerol (dihexadecanoyl, n-C16:0) [periplasm] + Phosphate [cytosol]. Phosphatidylglycerol transport via ABC system (n-C16:0, periplasm), encoded by msbA. MetaNetX MNXR102519.
- ATP [cytosol] + H2O [cytosol] + Phosphatidylglycerol (dihexadec-9-enoyl, n-C16:1) [cytosol] => ADP [cytosol] + H+ [cytosol] + Phosphatidylglycerol (dihexadec-9-enoyl, n-C16:1) [periplasm] + Phosphate [cytosol]. Phosphatidylglycerol transport via ABC system (n-C16:1, periplasm), encoded by msbA. MetaNetX MNXR102520.
- ATP [cytosol] + H2O [cytosol] + Phosphatidylglycerol (dioctadecanoyl, n-C18:0) [cytosol] => ADP [cytosol] + H+ [cytosol] + Phosphatidylglycerol (dioctadecanoyl, n-C18:0) [periplasm] + Phosphate [cytosol]. Phosphatidylglycerol transport via ABC system (n-C18:0, periplasm), encoded by msbA. MetaNetX MNXR102521.
- ATP [cytosol] + H2O [cytosol] + Phosphatidylglycerol (dioctadec-11-enoyl, n-C18:1) [cytosol] => ADP [cytosol] + H+ [cytosol] + Phosphatidylglycerol (dioctadec-11-enoyl, n-C18:1) [periplasm] + Phosphate [cytosol]. Phosphatidylglycerol transport via ABC system (n-C18:1, periplasm), encoded by msbA. MetaNetX MNXR102524.
- ATP [cytosol] + H2O [cytosol] + Phosphatidylglycerophosphate (didodecanoyl, n-C12:0) [cytosol] => ADP [cytosol] + H+ [cytosol] + Phosphatidylglycerophosphate (didodecanoyl, n-C12:0) [periplasm] + Phosphate [cytosol]. Phosphatidylglycerophosphate transport via ABC system (n-C12:0, periplasm), encoded by msbA. MetaNetX MNXR102550.
- ATP [cytosol] + H2O [cytosol] + Phosphatidylglycerophosphate (ditetradecanoyl, n-C14:0) [cytosol] => ADP [cytosol] + H+ [cytosol] + Phosphatidylglycerophosphate (ditetradecanoyl, n-C14:0) [periplasm] + Phosphate [cytosol]. Phosphatidylglycerophosphate transport via ABC system (n-C14:0, periplasm), encoded by msbA. MetaNetX MNXR102551.
- ATP [cytosol] + H2O [cytosol] + Phosphatidylglycerophosphate (ditetradec-7-enoyl, n-C14:1) [cytosol] => ADP [cytosol] + H+ [cytosol] + Phosphatidylglycerophosphate (ditetradec-7-enoyl, n-C14:1) [periplasm] + Phosphate [cytosol]. Phosphatidylglycerophosphate transport via ABC system (n-C14:1, periplasm), encoded by msbA. MetaNetX MNXR102552.
- ATP [cytosol] + H2O [cytosol] + Phosphatidylglycerophosphate (dihexadecanoyl, n-C16:0) [cytosol] => ADP [cytosol] + H+ [cytosol] + Phosphatidylglycerophosphate (dihexadecanoyl, n-C16:0) [periplasm] + Phosphate [cytosol]. Phosphatidylglycerophosphate transport via ABC system (n-C16:0, periplasm), encoded by msbA. MetaNetX MNXR102553.
- ATP [cytosol] + H2O [cytosol] + Phosphatidylglycerophosphate (dihexadec-9-enoyl, n-C16:1) [cytosol] => ADP [cytosol] + H+ [cytosol] + Phosphatidylglycerophosphate (dihexadec-9-enoyl, n-C16:1) [periplasm] + Phosphate [cytosol]. Phosphatidylglycerophosphate transport via ABC system (n-C16:1, periplasm), encoded by msbA. MetaNetX MNXR102554.
- ATP [cytosol] + H2O [cytosol] + Phosphatidylglycerophosphate (dioctadecanoyl, n-C18:0) [cytosol] => ADP [cytosol] + H+ [cytosol] + Phosphatidylglycerophosphate (dioctadecanoyl, n-C18:0) [periplasm] + Phosphate [cytosol]. Phosphatidylglycerophosphate transport via ABC system (n-C18:0, periplasm), encoded by msbA. MetaNetX MNXR102555.
- ATP [cytosol] + H2O [cytosol] + Protoheme [cytosol] => ADP [cytosol] + H+ [cytosol] + Protoheme [periplasm] + Phosphate [cytosol]. Protoheme transport via ABC system (periplasm) (EC 3.6.3.41), encoded by ccmA and ccmB and ccmC and ccmD and ccmE. Rhea 19261, 19262; MetaNetX MNXR102624.
- ATP [cytosol] + H2O [cytosol] + Phosphatidylglycerophosphate (dioctadec-11-enoyl, n-C18:1) [cytosol] => ADP [cytosol] + H+ [cytosol] + Phosphatidylglycerophosphate (dioctadec-11-enoyl, n-C18:1) [periplasm] + Phosphate [cytosol]. Phosphatidylglycerophosphate transport via ABC system (n-C18:1, periplasm), encoded by msbA. MetaNetX MNXR102558.
- H+ [periplasm] + L-Phenylalanine [periplasm] <=> H+ [cytosol] + L-Phenylalanine [cytosol]. L-phenylalanine reversible transport via proton symport (periplasm), encoded by yddG or aroP or pheP. Rhea 28926, 28923; MetaNetX MNXR102635.
- Sodium [periplasm] + (R)-Pantothenate [periplasm] => Sodium [cytosol] + (R)-Pantothenate [cytosol]. Pantothenate sodium symporter (periplasm), encoded by panF. Rhea 29927, 29930; MetaNetX MNXR103054.
- Propanal [cytosol] <=> Propanal [periplasm]. Propanal transport via channel (periplasm), no gene assigned. MetaNetX MNXR103071.
- Sodium [periplasm] + Propionate (n-C3:0) [periplasm] => Sodium [cytosol] + Propionate (n-C3:0) [cytosol]. Na+/Propionate symporter (periplasm), encoded by putP. MetaNetX MNXR103093.
- H+ [periplasm] + Phenylpropanoate [periplasm] <=> H+ [cytosol] + Phenylpropanoate [cytosol]. 3-phenylpropionate transport via proton symport, reversible (periplasm), encoded by hcaT. MetaNetX MNXR103135.
- ATP [cytosol] + H2O [cytosol] + L-Prolinylglycine [periplasm] => ADP [cytosol] + H+ [cytosol] + Phosphate [cytosol] + L-Prolinylglycine [cytosol]. L-Prolinylglycine (Pro-Gly) transport via ABC system (periplasm), encoded by dppA and dppB and dppC and dppD and dppF. MetaNetX MNXR103190.
- ATP [cytosol] + H2O [cytosol] + L-Proline [periplasm] => ADP [cytosol] + H+ [cytosol] + Phosphate [cytosol] + L-Proline [cytosol]. L-proline transport via ABC system (periplasm), encoded by proV and proW and proX. Rhea 29816, 29817; MetaNetX MNXR103210.
- H+ [periplasm] + L-Proline [periplasm] <=> H+ [cytosol] + L-Proline [cytosol]. L-proline reversible transport via proton symport (periplasm), encoded by proP. Rhea 28963, 28964; MetaNetX MNXR103211.
- Sodium [periplasm] + L-Proline [periplasm] => Sodium [cytosol] + L-Proline [cytosol]. Na+/Proline-L symporter (periplasm), encoded by putP. Rhea 28968, 28969; MetaNetX MNXR103197.
- H+ [periplasm] + Psicoselysine [periplasm] => H+ [cytosol] + Psicoselysine [cytosol]. Psicoselysine transport via proton symport (periplasm), encoded by yhfM. MetaNetX MNXR103227.
- ATP [cytosol] + H2O [cytosol] + Putrescine [periplasm] => ADP [cytosol] + H+ [cytosol] + Phosphate [cytosol] + Putrescine [cytosol]. Putrescine transport via ABC system (periplasm) (EC 3.6.3.31), encoded by (potF and potG and potH and potI) or (potA and potB and potC and potD) or (ydcS and ydcT and ydcU and ydcV). Rhea 29998, 29996; MetaNetX MNXR103338.
- Ornithine [cytosol] + Putrescine [periplasm] <=> Ornithine [periplasm] + Putrescine [cytosol]. Putrescine/ornithine antiporter (periplasm), encoded by potE. Rhea 28828, 28830; MetaNetX MNXR103336.
- L-Arginine [periplasm] + Ornithine [cytosol] <=> L-Arginine [cytosol] + Ornithine [periplasm]. Arginine/ornithine antiporter (periplasm), encoded by ydgI. Rhea 34994, 34993; MetaNetX MNXR95946.
- Agmatine [cytosol] + L-Arginine [periplasm] <=> Agmatine [periplasm] + L-Arginine [cytosol]. Arginine/agmatine antiport (periplasm), encoded by yjdE. Rhea 29654, 29653; MetaNetX MNXR95938.
- L-Arginine [cytosol] + H+ [periplasm] => L-Arginine [periplasm] + H+ [cytosol]. L-arginine transport out via proton antiport (cytoplasm to periplasm), encoded by yggA. MetaNetX MNXR95954.
- L-Arginine [periplasm] + ATP [cytosol] + H2O [cytosol] => ADP [cytosol] + L-Arginine [cytosol] + H+ [cytosol] + Phosphate [cytosol]. L-arginine transport via ABC system (periplasm) (EC 3.6.3.21), encoded by (argT and hisM and hisP and hisQ) or (artI and artJ and artM and artP and artQ). Rhea 29880, 29882; MetaNetX MNXR95952.
- ATP [cytosol] + H2O [cytosol] + Ornithine [periplasm] => ADP [cytosol] + H+ [cytosol] + Ornithine [cytosol] + Phosphate [cytosol]. Ornithine transport via ABC system (periplasm) (EC 3.6.3.21), encoded by argT and hisM and hisP and hisQ. Rhea 29883, 29885; MetaNetX MNXR102222.
- H+ [periplasm] + Putrescine [periplasm] => H+ [cytosol] + Putrescine [cytosol]. Putrescine transport in via proton symport, encoded by ycjJ or potE. Rhea 28891, 28892; MetaNetX MNXR103340.
- ATP [cytosol] + H2O [cytosol] + D-Ribose [periplasm] => ADP [cytosol] + H+ [cytosol] + Phosphate [cytosol] + D-Ribose [cytosol]. D-ribose transport via ABC system (periplasm) (EC 3.6.3.17), encoded by (yjfF and ytfQ and ytfR and ytfT) or (rbsA and rbsB and rbsC and rbsD) or (alsA and alsB and alsC). Rhea 29904, 29905; MetaNetX MNXR104034.
- H+ [periplasm] + L-Rhamnose [periplasm] => H+ [cytosol] + L-Rhamnose [cytosol]. L-rhamnose transport via proton symport (periplasm), encoded by rhaT. Rhea 29949, 29950; MetaNetX MNXR104041.
- Pyridoxamine [periplasm] => Pyridoxamine [cytosol]. Pyridoxamine import, no gene assigned. Rhea 28468, 28467; MetaNetX MNXR103358.
- Pyridoxine [periplasm] => Pyridoxine [cytosol]. Pyridoxine import, no gene assigned. Rhea 28472, 28470; MetaNetX MNXR103364.
- Pyridoxal [periplasm] => Pyridoxal [cytosol]. Pyridoxal import, no gene assigned. Rhea 28462, 28465; MetaNetX MNXR103370.
- Quinate [periplasm] <=> Quinate [cytosol]. Quinate transport (periplasm), no gene assigned. Rhea 35197, 35195; MetaNetX MNXR103397.
- Phosphoenolpyruvate [cytosol] + D-Sorbitol [periplasm] => Pyruvate [cytosol] + D-Sorbitol 6-phosphate [cytosol]. D-sorbitol transport via PEP:Pyr PTS (periplasm), encoded by ptsH and ptsI and srlA and srlB and srlE. MetaNetX MNXR104290.
- Phosphoenolpyruvate [cytosol] + Sucrose [periplasm] => Pyruvate [cytosol] + Sucrose 6-phosphate [cytosol]. Sucrose transport via PEP:Pyr  (periplasm), encoded by crr and yfeV and ptsH and ptsI. MetaNetX MNXR104643.
- ATP [cytosol] + H2O [cytosol] + Sulfoacetate [periplasm] => ADP [cytosol] + H+ [cytosol] + Phosphate [cytosol] + Sulfoacetate [cytosol]. Sulfoacetate transport via ABC system (periplasm), encoded by ssuA and ssuB and ssuC. MetaNetX MNXR104645.
- H+ [periplasm] + L-Serine [periplasm] <=> H+ [cytosol] + L-Serine [cytosol]. L-serine reversible transport via proton symport (periplasm), encoded by sdaC or tdcC. Rhea 28888, 28887; MetaNetX MNXR104352.
- Sodium [periplasm] + L-Serine [periplasm] => Sodium [cytosol] + L-Serine [cytosol]. L-serine via sodium symport (periplasm), encoded by ygjU. Rhea 29576, 29577; MetaNetX MNXR104346.
- 3 H+ [periplasm] + D-tartrate [periplasm] => 3 H+ [cytosol] + D-tartrate [cytosol]. D-tartrate transport via proton symport (3 H) (periplasm), encoded by dcuB. MetaNetX MNXR104725.
- H+ [periplasm] + Shikimate [periplasm] => H+ [cytosol] + Shikimate [cytosol]. Shikimate transport in via proton symport (periplasm), encoded by shiA. Rhea 28973, 28972; MetaNetX MNXR104393.
- ATP [cytosol] + H2O [cytosol] + Taurine [periplasm] => ADP [cytosol] + H+ [cytosol] + Phosphate [cytosol] + Taurine [cytosol]. Taurine transport via ABC system (periplasm) (EC 3.6.3.36), encoded by tauA and tauB and tauC. Rhea 14614, 14615; MetaNetX MNXR104732.
- Protein disulfide isomerase II (oxidized) [periplasm] + Fused thiol:disulfide interchange protein (reduced) [cytosol] => Protein disulfide isomerase II (reduced) [periplasm] + Fused thiol:disulfide interchange protein (oxidized) [cytosol]. Thiol:disulfide reductase (DsbC), encoded by dsbC and dsbD. MetaNetX MNXR104764.
- Fused thiol:disulfide interchange protein (reduced) [cytosol] + Periplasmic disulfide isomerase/thiol-disulphide oxidase (oxidized) [periplasm] => Fused thiol:disulfide interchange protein (oxidized) [cytosol] + Periplasmic disulfide isomerase/thiol-disulphide oxidase (reduced) [periplasm]. Thiol:disulfide reductase (DsbG), encoded by dsbD and dsbG. MetaNetX MNXR104765.
- H+ [periplasm] + Thymidine [periplasm] => H+ [cytosol] + Thymidine [cytosol]. Thymidine transport in via proton symport (periplasm), encoded by nupC or nupG. Rhea 29957, 29958; MetaNetX MNXR104818.
- ATP [cytosol] + H2O [cytosol] + Thiamin [periplasm] => ADP [cytosol] + H+ [cytosol] + Phosphate [cytosol] + Thiamin [cytosol]. Thiamine transport via ABC system (periplasm), encoded by tbpA and thiP and yabJ. MetaNetX MNXR138862.
- H+ [periplasm] + Thymine [cytosol] => H+ [cytosol] + Thymine [periplasm]. Thymine transport out via proton antiport (periplasm), no gene assigned. MetaNetX MNXR104854.
- H+ [periplasm] + L-Tyrosine [periplasm] <=> H+ [cytosol] + L-Tyrosine [cytosol]. L-tyrosine reversible transport via proton symport (periplasm), encoded by yddG or tyrP or aroP or pheP. Rhea 28876, 28875; MetaNetX MNXR105003.
- Phosphoenolpyruvate [cytosol] + Trehalose [periplasm] => Pyruvate [cytosol] + Alpha,alpha'-Trehalose 6-phosphate [cytosol]. Trehalose transport via PEP:Pyr PTS (periplasm) (EC 2.7.1.69), encoded by crr and ptsH and ptsI and treB. MetaNetX MNXR104931.
- H+ [periplasm] + L-Tryptophan [periplasm] <=> H+ [cytosol] + L-Tryptophan [cytosol]. L-tryptophan reversible transport via proton symport (periplasm), encoded by mtr or tnaB or yddG or aroP. Rhea 28882, 28881; MetaNetX MNXR104950.
- 1-deoxy-D-xylulose [periplasm] + H+ [periplasm] => 1-deoxy-D-xylulose [cytosol] + H+ [cytosol]. 1-deoxy-d-xyluose transport, no gene assigned. MetaNetX MNXR97834.
- H+ [periplasm] + Uracil [periplasm] => H+ [cytosol] + Uracil [cytosol]. Uracil transport in via proton symport (periplasm), encoded by uraA. Rhea 29242, 29239; MetaNetX MNXR105148.
- H+ [periplasm] + Uracil [periplasm] <=> H+ [cytosol] + Uracil [cytosol]. Uracil transport in via proton symport (periplasm), encoded by ycdG. Rhea 29242, 29239; MetaNetX MNXR105148.
- Urea [periplasm] <=> Urea [cytosol]. Urea transport via facilitate diffusion (periplasm), encoded by glpF. Rhea 32802, 32799; MetaNetX MNXR105156.
- 4-Hydroxy-L-threonine [periplasm] + H+ [periplasm] <=> 4-Hydroxy-L-threonine [cytosol] + H+ [cytosol]. 4-hydroxy-L-threonine transport, encoded by tdcC. MetaNetX MNXR95026.
- H+ [periplasm] + Uridine [periplasm] => H+ [cytosol] + Uridine [cytosol]. Uridine transport in via proton symport (periplasm), encoded by nupC or nupG. Rhea 29953, 29954; MetaNetX MNXR105166.
- ATP [cytosol] + H2O [cytosol] + L-Valine [periplasm] => ADP [cytosol] + H+ [cytosol] + Phosphate [cytosol] + L-Valine [cytosol]. L-valine transport via ABC system (periplasm), encoded by livF and livG and livH and livJ and livM. Rhea 29805, 29803; MetaNetX MNXR105187.
- H+ [periplasm] + L-Valine [periplasm] <=> H+ [cytosol] + L-Valine [cytosol]. L-valine reversible transport via proton symport (periplasm), encoded by brnQ or (ygaH and ygaZ). MetaNetX MNXR105188.
- H+ [periplasm] + Xanthine [periplasm] => H+ [cytosol] + Xanthine [cytosol]. Xanthine transport in via proton symport (periplasm), encoded by yicE or ygfO. Rhea 29663, 29665; MetaNetX MNXR105227.
- Xanthine [periplasm] <=> Xanthine [cytosol]. Xanthine reversible transport (periplasm), no gene assigned. MetaNetX MNXR105226.
- H+ [periplasm] + L-Xylulose [periplasm] => H+ [cytosol] + L-Xylulose [cytosol]. L-xylulose transport in via proton symport (periplasm), encoded by yiaM and yiaN and yiaO. MetaNetX MNXR138930.
- H+ [periplasm] + D-Xylose [periplasm] => H+ [cytosol] + D-Xylose [cytosol]. D-xylose transport in via proton symport (periplasm), encoded by xylE. Rhea 28959, 28960; MetaNetX MNXR105271.
- N-Acetyl-D-galactosamine [periplasm] + Phosphoenolpyruvate [cytosol] => N Acetyl D galactosamine 6 phosphate [cytosol] + Pyruvate [cytosol]. N-Acetyl-D-galactosamine transport via PEP:Pyr PTS  (periplasm), encoded by agaV and agaW and agaE and agaF and agaA. MetaNetX MNXR95243.
- L-Arabinose [periplasm] + ATP [cytosol] + H2O [cytosol] => ADP [cytosol] + L-Arabinose [cytosol] + H+ [cytosol] + Phosphate [cytosol]. L-arabinose transport via ABC system (periplasm) (EC 3.6.3.17), encoded by araF and araG and araH. MetaNetX MNXR95935.
- L-Arabinose [periplasm] + H+ [periplasm] <=> L-Arabinose [cytosol] + H+ [cytosol]. L-arabinose transport via proton symport (periplasm), encoded by araE. MetaNetX MNXR95936.
- L-Arabinose [cytosol] + H+ [periplasm] => L-Arabinose [periplasm] + H+ [cytosol]. L-arabinose transport via proton antiport (periplasm), encoded by sotB. MetaNetX MNXR95937.
- 1,5-Diaminopentane [cytosol] + H+ [periplasm] + L-Lysine [periplasm] => 1,5-Diaminopentane [periplasm] + H+ [cytosol] + L-Lysine [cytosol]. Lysine/Cadaverine antiporter (periplasm), encoded by cadB. MetaNetX MNXR96445.
- H+ [periplasm] + L-Lysine [cytosol] => H+ [cytosol] + L-Lysine [periplasm]. L-lysine transport out via proton antiport (cytoplasm to periplasm), encoded by yggA. MetaNetX MNXR101267.
- ATP [cytosol] + H2O [cytosol] + L-Lysine [periplasm] => ADP [cytosol] + H+ [cytosol] + L-Lysine [cytosol] + Phosphate [cytosol]. L-lysine transport via ABC system (periplasm) (EC 3.6.3.21), encoded by argT and hisM and hisP and hisQ. Rhea 29887, 29888; MetaNetX MNXR101265.
- H+ [periplasm] + L-Lysine [periplasm] => H+ [cytosol] + L-Lysine [cytosol]. L-lysine transport in via proton symport (periplasm), encoded by lysP. Rhea 28913, 28914; MetaNetX MNXR101266.
- Citrate [cytosol] + H+ [periplasm] => Citrate [periplasm] + H+ [cytosol]. Citrate transport out via proton antiport (periplasm), no gene assigned. MetaNetX MNXR96747.
- Citrate [periplasm] + Succinate [cytosol] => Citrate [cytosol] + Succinate [periplasm]. Citrate transport via succinate antiport (periplasm), encoded by citT. Rhea 28837, 28836; MetaNetX MNXR96752.
- 2 H+ [periplasm] + Succinate [periplasm] => 2 H+ [cytosol] + Succinate [cytosol]. Succinate transport via proton symport (2 H) (periplasm), encoded by dctA. Rhea 29305, 29306; MetaNetX MNXR104620.
- L-Aspartate [periplasm] + Succinate [cytosol] => L-Aspartate [cytosol] + Succinate [periplasm]. Succinate:aspartate antiporter (periplasm), encoded by dcuA or dcuB or dcuC. Rhea 29343, 29345; MetaNetX MNXR104611. Closed in the default model.
- 3 H+ [periplasm] + Succinate [periplasm] => 3 H+ [cytosol] + Succinate [cytosol]. Succintate transport via proton symport (3 H) (periplasm), encoded by dcuB or dcuA. MetaNetX MNXR104621.
- H+ [periplasm] + Succinate [cytosol] => H+ [cytosol] + Succinate [periplasm]. Succinate transport out via proton antiport (periplasm), no gene assigned. MetaNetX MNXR104623.
- Succinate [cytosol] + L-tartrate [periplasm] <=> Succinate [periplasm] + L-tartrate [cytosol]. Tartrate/succinate antiporter (periplasm), encoded by ygjE. Rhea 29259, 29260; MetaNetX MNXR104723.
- Fumarate [periplasm] + Succinate [cytosol] => Fumarate [cytosol] + Succinate [periplasm]. Succinate:fumarate antiporter (periplasm), encoded by dcuB or dcuC or dcuA. Rhea 29326, 29324; MetaNetX MNXR104633. Closed in the default model.
- L-Malate [periplasm] + Succinate [cytosol] => L-Malate [cytosol] + Succinate [periplasm]. Succinate:malate antiporter (periplasm), encoded by dcuA or dcuB or dcuC. Rhea 29329, 29327; MetaNetX MNXR97456. Closed in the default model.
- H+ [periplasm] + L-Malate [cytosol] => H+ [cytosol] + L-Malate [periplasm]. L-malate transport out via proton antiport (periplasm), no gene assigned. MetaNetX MNXR101373.
- 2 H+ [periplasm] + L-Malate [periplasm] => 2 H+ [cytosol] + L-Malate [cytosol]. Malate transport via proton symport (2 H) (periplasm), encoded by dctA. Rhea 29341, 29340; MetaNetX MNXR101370.
- 3 H+ [periplasm] + L-Malate [periplasm] => 3 H+ [cytosol] + L-Malate [cytosol]. Malate transport via proton symport (3 H) (periplasm), encoded by dcuB or dcuA. MetaNetX MNXR101371.
- Succinate [cytosol] + D-tartrate [periplasm] => Succinate [periplasm] + D-tartrate [cytosol]. Succinate:D-tartrate antiporter (periplasm), encoded by dcuB. Rhea 34763, 34764; MetaNetX MNXR104642. Closed in the default model.
- ATP [cytosol] + D-Carnitine [periplasm] + H2O [cytosol] => ADP [cytosol] + D-Carnitine [cytosol] + H+ [cytosol] + Phosphate [cytosol]. D-carnitine transport via ABC system (periplasm), encoded by proV and proW and proX. MetaNetX MNXR96902.
- D-Carnitine [periplasm] + H+ [periplasm] <=> D-Carnitine [cytosol] + H+ [cytosol]. D-carnitine outward transport (H+ antiport), encoded by proP. MetaNetX MNXR96903.
- D-Carnitine [cytosol] + L-Carnitine [periplasm] => D-Carnitine [periplasm] + L-Carnitine [cytosol]. L-carnitine/D-carnitine antiporter (periplasm), encoded by caiT. MetaNetX MNXR96909.
- ATP [cytosol] + L-Cysteine [cytosol] + H2O [cytosol] => ADP [cytosol] + L-Cysteine [periplasm] + H+ [cytosol] + Phosphate [cytosol]. L-cysteine export via ABC system (cytoplasm to periplasm) (EC 3.6.3.21), encoded by cydC and cydD. Rhea 32796, 32797; MetaNetX MNXR97026.
- ATP [cytosol] + L-Cysteine [periplasm] + H2O [cytosol] => ADP [cytosol] + L-Cysteine [cytosol] + H+ [cytosol] + Phosphate [cytosol]. L-cysteine uptake via ABC system (periplasm) (EC 3.6.3.21), no gene assigned. Rhea 32798, 32796; MetaNetX MNXR97025.
- L-Cysteine [cytosol] => L-Cysteine [periplasm]. L-cysteine export via facilitated transport, encoded by yfiK or eamA. Rhea 29655, 29656; MetaNetX MNXR97029.
- Formate [periplasm] + H+ [periplasm] => Formate [cytosol] + H+ [cytosol]. Formate transport via proton symport (uptake only, periplasm), encoded by focA or focB. MetaNetX MNXR99621.
- Formate [cytosol] => Formate [periplasm]. Formate transport via diffusion (cytoplasm to periplasm), encoded by focA or focB. Rhea 29681, 29680; MetaNetX MNXR99620.
- ATP [cytosol] + Reduced glutathione [cytosol] + H2O [cytosol] => ADP [cytosol] + Reduced glutathione [periplasm] + H+ [cytosol] + Phosphate [cytosol]. Glutathione export via ABC system (cytoplasm to periplasm), encoded by cydC and cydD. Rhea 29788, 29791; MetaNetX MNXR100447.
- ATP [cytosol] + Reduced glutathione [periplasm] + H2O [cytosol] => ADP [cytosol] + Reduced glutathione [cytosol] + H+ [cytosol] + Phosphate [cytosol]. Reduced glutathione via ABC system (periplasm), encoded by yliA and yliB and yliC and yliD. Rhea 29788, 29787; MetaNetX MNXR100448.
- H+ [periplasm] + Lactose [cytosol] => H+ [cytosol] + Lactose [periplasm]. Lactose transport via proton aniport (periplasm), encoded by setB or setA or sotB. Rhea 28864, 28866; MetaNetX MNXR101026.
- H+ [periplasm] + Lactose [periplasm] <=> H+ [cytosol] + Lactose [cytosol]. Lactose transport via proton symport (periplasm), encoded by lacY. Rhea 28869, 28868; MetaNetX MNXR101025.
- H+ [periplasm] + Melibiose [periplasm] => H+ [cytosol] + Melibiose [cytosol]. Melibiose transport in via symport (periplasm), encoded by melB. MetaNetX MNXR138587.
- H+ [periplasm] + Melibiose [cytosol] => H+ [cytosol] + Melibiose [periplasm]. Melibiose transport in via antiport (periplasm), encoded by sotB. MetaNetX MNXR138588.
- ATP [cytosol] + H2O [cytosol] + Spermidine [periplasm] => ADP [cytosol] + H+ [cytosol] + Phosphate [cytosol] + Spermidine [cytosol]. Spermidine transport via ABC system (periplasm) (EC 3.6.3.31), encoded by (potA and potB and potC and potD) or (ydcS and ydcT and ydcU and ydcV). Rhea 30000, 29999; MetaNetX MNXR104494.
- H+ [periplasm] + Spermidine [cytosol] => H+ [cytosol] + Spermidine [periplasm]. Spermidine transport out via proton antiport (periplasm), encoded by ydgE and ydgF. Rhea 28737, 28738; MetaNetX MNXR104497.
- ATP [cytosol] + H2O [cytosol] + L-Threonine [periplasm] => ADP [cytosol] + H+ [cytosol] + Phosphate [cytosol] + L-Threonine [cytosol]. L-threonine transport via ABC system (periplasm), encoded by livF and livG and livH and livJ and livM. MetaNetX MNXR104849.
- H+ [periplasm] + L-Threonine [cytosol] => H+ [cytosol] + L-Threonine [periplasm]. L-threonine efflux transport via proton antiport (periplasm), encoded by ybiF or rhtC. Rhea 28997, 28998; MetaNetX MNXR104851.
- H+ [periplasm] + L-Threonine [periplasm] <=> H+ [cytosol] + L-Threonine [cytosol]. L-threonine reversible transport via proton symport (periplasm), encoded by tdcC. Rhea 28886, 28885; MetaNetX MNXR104850.
- Sodium [periplasm] + L-Threonine [periplasm] => Sodium [cytosol] + L-Threonine [cytosol]. L-threonine  via sodium symport (periplasm), encoded by ygjU. MetaNetX MNXR104842.
- D Arabinose [periplasm] + H+ [periplasm] <=> D Arabinose [cytosol] + H+ [cytosol]. D-arabinose transport via proton symport (periplasm), encoded by araE. MetaNetX MNXR97148.
- D Arabinose [cytosol] + H+ [periplasm] => D Arabinose [periplasm] + H+ [cytosol]. D-arabinose transport via proton antiport (periplasm), encoded by sotB. MetaNetX MNXR97149.
- D Arabinose [periplasm] + ATP [cytosol] + H2O [cytosol] => ADP [cytosol] + D Arabinose [cytosol] + H+ [cytosol] + Phosphate [cytosol]. D-arabinose transport via ABC system (periplasm), encoded by araF and araG and araH. MetaNetX MNXR95934.